Enterobacterial common antigen biosynthesis in Salmonella dublin (strain CT_02021853)

Class: Bacterial outer membrane biogenesis

Member: TDP-N-acetylfucosamine:lipid II N-acetylfucosaminyltransferase, gene wecF (SeD_A4315), UniProt B5FN86, EC 2.4.1.325
  beta-D-ManNAcA-(1->4)-alpha-D-GlcNAc-di-trans,octa-cis-undecaprenyl diphosphate + dTDP-4-acetamido-4,6-dideoxy-alpha-D-galactose = alpha-D-FucNAc4-(1->4)-beta-D-ManNAcA-(1->4)-D-GlcNAc-undecaprenyl diphosphate + dTDP + H(+) [RHEA:28759]
  Location: Cell inner membrane; Peripheral membrane protein
  Evidence for the pathway: by sequence model
Member: UDP-N-acetyl-D-mannosaminuronic acid transferase, gene wecG (SeD_A4317), UniProt B5FN88, EC 2.4.1.180
  UDP-N-acetyl-alpha-D-mannosaminouronate + N-acetyl-alpha-D-glucosaminyl-di-trans,octa-cis-undecaprenyl diphosphate = beta-D-ManNAcA-(1->4)-alpha-D-GlcNAc-di-trans,octa-cis-undecaprenyl diphosphate + UDP + H(+) [RHEA:28366]
  Function: Catalyzes the synthesis of Und-PP-GlcNAc-ManNAcA (Lipid II), the second lipid-linked intermediate involved in enterobacterial common antigen (ECA) synthesis.
  Evidence for the pathway: by sequence model
Member: Probable ECA polymerase, gene wzyE (SeD_A4316), UniProt B5FN87
  Location: Cell inner membrane; Multi-pass membrane protein
  Function: Probably involved in the polymerization of enterobacterial common antigen (ECA) trisaccharide repeat units.
  Evidence for the pathway: by sequence model
